Man-EIIBC-phosphate (cpd16197) in ModelSEED biochemistry

Formed in:
- Man-EIIA-phosphate + Man-EIIBC <=> Man-EIIA + Man-EIIBC-phosphate (rxn11142)
Consumed in:
- D-Mannose [inside] + Man-EIIBC-phosphate [outside] <=> D-mannose-6-phosphate [outside] + Man-EIIBC [outside] (rxn11144)